Pathway: L-histidine biosynthesis
Organism: Colwellia psychrerythraea (strain 34H / ATCC BAA-681) (Vibrio psychroerythus)

Class: Amino-acid biosynthesis

Sub-pathway: L-histidine from 5-phospho-alpha-D-ribose 1-diphosphate
Step 4 of 9: 1-(5-phosphoribosyl)-5-[(5-phosphoribosylamino)methylideneamino] imidazole-4-carboxamide isomerase, gene hisA (CPS_3894), UniProt Q47XB4, EC 5.3.1.16
  1-(5-phospho-beta-D-ribosyl)-5-[(5-phospho-beta-D-ribosylamino)methylideneamino]imidazole-4-carboxamide = 5-[(5-phospho-1-deoxy-D-ribulos-1-ylimino)methylamino]-1-(5-phospho-beta-D-ribosyl)imidazole-4-carboxamide [RHEA:15469]
  Location: Cytoplasm
  Evidence for the pathway: by sequence model
Step 5 of 9: Imidazole glycerol phosphate synthase subunit HisF, gene hisF (CPS_3895), UniProt Q47XB3, EC 4.3.2.10
  5-[(5-phospho-1-deoxy-D-ribulos-1-ylimino)methylamino]-1-(5-phospho-beta-D-ribosyl)imidazole-4-carboxamide + L-glutamine = D-erythro-1-(imidazol-4-yl)glycerol 3-phosphate + 5-amino-1-(5-phospho-beta-D-ribosyl)imidazole-4-carboxamide + L-glutamate + H(+) [RHEA:24793]
  Location: Cytoplasm
  Evidence for the pathway: by sequence model
Step 5 of 9: Imidazole glycerol phosphate synthase subunit HisH, gene hisH (CPS_3893), UniProt Q47XB5, EC 4.3.2.10, 3.5.1.2
  5-[(5-phospho-1-deoxy-D-ribulos-1-ylimino)methylamino]-1-(5-phospho-beta-D-ribosyl)imidazole-4-carboxamide + L-glutamine = D-erythro-1-(imidazol-4-yl)glycerol 3-phosphate + 5-amino-1-(5-phospho-beta-D-ribosyl)imidazole-4-carboxamide + L-glutamate + H(+) [RHEA:24793]
  L-glutamine + H2O = L-glutamate + NH4(+) [RHEA:15889]
  Location: Cytoplasm
  Function: IGPS catalyzes the conversion of PRFAR and glutamine to IGP, AICAR and glutamate. The HisH subunit catalyzes the hydrolysis of glutamine to glutamate and ammonia as part of the synthesis of IGP and AICAR. The resulting ammonia molecule is channeled to the active site of HisF.
  Evidence for the pathway: by sequence model
Step 6 of 9: Histidine biosynthesis bifunctional protein HisB, gene hisB (CPS_3892), UniProt Q47XB6, EC 3.1.3.15, 4.2.1.19
  D-erythro-1-(imidazol-4-yl)glycerol 3-phosphate = 3-(imidazol-4-yl)-2-oxopropyl phosphate + H2O [RHEA:11040]
  L-histidinol phosphate + H2O = L-histidinol + phosphate [RHEA:14465]
  Cofactors: Mg(2+), Zn(2+)
  Location: Cytoplasm
  Evidence for the pathway: by sequence model
Step 7 of 9: Histidinol-phosphate aminotransferase, gene hisC (CPS_3891), UniProt Q47XB7, EC 2.6.1.9
  L-histidinol phosphate + 2-oxoglutarate = 3-(imidazol-4-yl)-2-oxopropyl phosphate + L-glutamate [RHEA:23744]
  Cofactors: pyridoxal 5'-phosphate
  Evidence for the pathway: by sequence model
Step 8 of 9: Histidine biosynthesis bifunctional protein HisB, gene hisB (CPS_3892), UniProt Q47XB6, EC 3.1.3.15, 4.2.1.19
  D-erythro-1-(imidazol-4-yl)glycerol 3-phosphate = 3-(imidazol-4-yl)-2-oxopropyl phosphate + H2O [RHEA:11040]
  L-histidinol phosphate + H2O = L-histidinol + phosphate [RHEA:14465]
  Cofactors: Mg(2+), Zn(2+)
  Location: Cytoplasm
  Evidence for the pathway: by sequence model
Step 9 of 9: Histidinol dehydrogenase, gene hisD (CPS_3890), UniProt Q47XB8, EC 1.1.1.23
  L-histidinol + 2 NAD(+) + H2O = L-histidine + 2 NADH + 3 H(+) [RHEA:20641]
  Cofactors: Zn(2+)
  Evidence for the pathway: by sequence model
